AMP
Type: small molecule
Organism: Homo sapiens
Identifier: CHEBI:456215

Targets:
AMP (small molecule) is a component of ETF (complex). PMID 33450351
AMP (small molecule) down-regulates the activity of MLXIPL by chemical inhibition. PMID 26984404
AMP (small molecule) down-regulates the activity of PRPS1 by chemical inhibition. PMID 29074724
AMP (small molecule) up-regulates the quantity of IMP (small molecule) as its precursor. PMID 26321268
AMP (small molecule) up-regulates the quantity of adenosine (small molecule) as its precursor. PMID 18940592, PMID 31461341